Pathway figure: Clemastine Fumarate Attenuates Myocardial Ischemia Reperfusion Injury Through Inhibition of Mast Cell Degranulation
Paper: Clemastine Fumarate Attenuates Myocardial Ischemia Reperfusion Injury Through Inhibition of Mast Cell Degranulation. Shuqi Meng, et al. Front Pharmacol. 2021;12:704852. PMC8430029, F9
Automatic matches of the figure's words to Homo sapiens gene names (unchecked): SPACA9, SPG21, HRH1, ACE, ANGPT1, TM7SF2, EIF2B5, RTRAF, IL18, TNF, TPSAB1, TPSB2, TPSD1, TPSG1, CMA1, ANGPT2, VPS51

Caption: Proposed mechanisms for the effect of CLE in inhibiting degranulation of MCs through the H1R- PKCδ signaling pathway.
